Organism: Homo sapiens
General function: Involved in glycolipid transporter activity

## Associated metabolites
Cer(d18:1/12:0); Cer(d18:1/18:1(9Z)); Cer(d18:1/16:0); Cer(d18:1/18:0); Cer(d18:1/20:0); Cer(d18:1/22:0); Cer(d18:1/24:1(15Z)); Cer(d18:1/26:0); Cer(d18:1/24:0); Cer(d18:1/25:0); Cer(t18:0/16:0); Cer(d18:1/23:0); Cer(d18:0/12:0); Cer(d18:0/14:0); Cer(d18:0/16:0); Cer(d18:0/18:0); Cer(d18:0/18:1(11Z)); Cer(d18:0/18:1(9Z)); Cer(d18:0/20:0); Cer(d18:0/22:0); Cer(d18:0/22:1(13Z)); Cer(d18:0/23:0); Cer(d18:0/24:0); Cer(d18:0/24:1(15Z)); Cer(d18:0/25:0); Cer(d18:0/26:0); Cer(d18:0/26:1(17Z)); Cer(d18:1/14:0); Cer(d18:1/18:1(11Z)); Cer(d18:1/22:1(13Z)); Sphingosine; Sphingosine 1-phosphate; Glucosylsphingosine; Galactosylsphingosine; Phytosphingosine; Phytosphingosine-1-P; Sphinganine; Sphinganine 1-phosphate; 3-Dehydrosphinganine; 3-O-Sulfogalactosylceramide (d18:1/24:0); Galabiosylceramide (d18:1/9Z-18:1); Galabiosylceramide (d18:1/16:0); Galabiosylceramide (d18:1/18:0); Galabiosylceramide (d18:1/20:0); Galabiosylceramide (d18:1/22:0); Galabiosylceramide (d18:1/24:1(15Z)); Galabiosylceramide (d18:1/26:1(17Z)); Galabiosylceramide (d18:1/26:0); Galabiosylceramide (d18:1/24:0); Galabiosylceramide (d18:1/25:0); LacCer(d18:1/12:0); LacCer(d18:1/24:1(15Z)); LacCer(d18:1/26:1(17Z)); LacCer(d18:1/26:0); LacCer(d18:1/25:0); Trihexosylceramide (d18:1/12:0); Trihexosylceramide (d18:1/9Z-18:1); Trihexosylceramide (d18:1/16:0); Trihexosylceramide (d18:1/18:0); Trihexosylceramide (d18:1/20:0); Trihexosylceramide (d18:1/22:0); Trihexosylceramide (d18:1/24:1(15Z)); Trihexosylceramide (d18:1/26:1(17Z)); Trihexosylceramide (d18:1/24:0); Trihexosylceramide (d18:1/25:0); Tetrahexosylceramide (d18:1/12:0); Tetrahexosylceramide (d18:1/9Z-18:1); Tetrahexosylceramide (d18:1/16:0); Tetrahexosylceramide (d18:1/18:0); Tetrahexosylceramide (d18:1/20:0); Tetrahexosylceramide (d18:1/22:0); Tetrahexosylceramide (d18:1/24:1(15Z)); Tetrahexosylceramide (d18:1/26:1(17Z)); Tetrahexosylceramide (d18:1/26:0); Tetrahexosylceramide (d18:1/24:0); Tetrahexosylceramide (d18:1/25:0); GlcCer(d18:1/12:0); GlcCer(d18:1/9Z-18:1); GlcCer(d18:1/16:0); GlcCer(d18:1/18:0); GlcCer(d18:1/20:0); GlcCer(d18:1/22:0); GlcCer(d18:1/24:1(15Z)); GlcCer(d18:1/26:1(17Z)); GlcCer(d18:1/26:0); GlcCer(d18:1/24:0); GlcCer(d18:1/25:0); LacCer(d18:1/16:0); Dihydroceramide; Galactosylceramide (d18:1/16:0); Galactosylceramide (d18:1/18:0); Galactosylceramide (d18:1/20:0); Galactosylceramide (d18:1/22:0); Galactosylceramide (d18:1/24:1(15Z)); Galactosylceramide (d18:1/26:1(17Z)); Galactosylceramide (d18:1/18:1(9Z)); LacCer(d18:1/18:0); Lactosyceramide (d18:1/18:1(9Z)); LacCer(d18:1/22:0); LacCer(d18:1/24:0); Inositol-P-ceramide; Mannosyl-diinositol-phosphorylceramide; Mannosyl-inositol-phosphorylceramide; 3-O-Sulfogalactosylceramide (d18:1/12:0); 3-O-Sulfogalactosylceramide (d18:1/14:0); 3-O-Sulfogalactosylceramide (d18:1/16:0); 3-O-Sulfogalactosylceramide (d18:1/18:0); 3-O-Sulfogalactosylceramide (d18:1/20:0); 3-O-Sulfogalactosylceramide (d18:1/22:0); 3-O-Sulfogalactosylceramide (d18:1/18:1(9Z)); 3-O-Sulfogalactosylceramide (d18:1/24:1(15Z)); 3-O-Sulfogalactosylceramide (d18:1/26:1(17Z)); Galactosylceramide (d18:1/12:0); Galactosylceramide (d18:1/14:0); SM(d18:1/18:0); SM(d18:0/16:0); SM(d18:1/16:0); SM(d16:1/24:1(15Z)); SM(d17:1/24:0); SM(d17:1/24:1(15Z)); SM(d18:1/24:0); SM(d18:1/26:0); SM(d19:1/24:1(15Z)); SM(d18:0/12:0); SM(d18:0/14:0); SM(d18:0/18:0); SM(d18:0/18:1(11Z)); SM(d18:0/18:1(9Z)); SM(d18:0/20:0); SM(d18:0/22:0); SM(d18:0/22:1(13Z)); SM(d18:0/23:0); SM(d18:0/24:0); SM(d18:0/24:1(15Z)); SM(d18:1/12:0); SM(d18:1/14:0); SM(d18:1/18:1(11Z)); SM(d18:1/18:1(9Z)); SM(d18:1/20:0); SM(d18:1/22:0); SM(d18:1/22:1(13Z)); SM(d18:1/23:0); SM(d18:1/24:1(15Z)); N-Glycoloylganglioside GM2; N-Glycoloylganglioside GM1; Ganglioside GM3 (d18:1/12:0); Ganglioside GM3 (d18:1/9Z-18:1); Ganglioside GM3 (d18:1/16:0); Ganglioside GM3 (d18:1/18:0); Ganglioside GM3 (d18:1/20:0); Ganglioside GM3 (d18:1/22:0); Ganglioside GM3 (d18:1/24:1(15Z)); Ganglioside GM3 (d18:1/26:1(17Z))); Ganglioside GM3 (d18:1/26:0); Ganglioside GM3 (d18:1/24:0); Ganglioside GM3 (d18:1/25:0); Ganglioside GM1 (18:1/12:0); Ganglioside GM1 (18:1/9Z-18:1); Ganglioside GM1 (18:1/16:0); Ganglioside GM1 (18:1/18:0); Ganglioside GM1 (18:1/20:0); Ganglioside GM1 (18:1/22:0); Ganglioside GM1 (d18:1/24:1(15Z)); Ganglioside GM1 (d18:1/26:1(17Z))); Ganglioside GM1 (d18:1/26:0); Ganglioside GM1 (d18:1/24:0); Ganglioside GM1 (d18:1/25:0); Ganglioside GM2 (d18:1/12:0); Ganglioside GM2 (d18:1/9Z-18:1); Ganglioside GM2 (d18:1/16:0); Ganglioside GM2 (d18:1/18:0); Ganglioside GM2 (d18:1/20:0); Ganglioside GM2 (d18:1/22:0); Ganglioside GM2 (d18:1/24:1(15Z)); Ganglioside GM2 (d18:1/26:1(17Z)); Ganglioside GM2 (d18:1/26:0); Ganglioside GM2 (d18:1/24:0); Ganglioside GM2 (d18:1/25:0); Ganglioside GM1 (d18:0/12:0); Ganglioside GM1 (d18:0/14:0); Ganglioside GM1 (d18:0/16:0); Ganglioside GM1 (d18:0/18:0); Ganglioside GM1 (d18:0/18:1(11Z)); Ganglioside GM1 (d18:0/18:1(9Z)); Ganglioside GM1 (d18:0/20:0); Ganglioside GM1 (d18:0/22:0); Ganglioside GM1 (d18:0/22:1(13Z)); Ganglioside GM1 (d18:0/23:0); Ganglioside GM1 (d18:0/24:0); Ganglioside GM1 (d18:0/24:1(15Z)); Ganglioside GM1 (d18:0/25:0); Ganglioside GM1 (d18:0/26:0); Ganglioside GM1 (d18:0/26:1(17Z)); Ganglioside GM1 (d18:1/14:0); Ganglioside GM1 (d18:1/18:1(11Z)); Ganglioside GM1 (d18:1/22:1(13Z)); Ganglioside GM1 (d18:1/23:0); Ganglioside GM2 (d18:0/12:0); Ganglioside GM2 (d18:0/14:0); Ganglioside GM2 (d18:0/16:0); Ganglioside GM2 (d18:0/18:0); Ganglioside GM2 (d18:0/18:1(11Z)); Ganglioside GM2 (d18:0/18:1(9Z)); Ganglioside GM2 (d18:0/20:0); Ganglioside GM2 (d18:0/22:0); Ganglioside GM2 (d18:0/22:1(13Z)); Ganglioside GM2 (d18:0/23:0); Ganglioside GM2 (d18:0/24:0); Ganglioside GM2 (d18:0/24:1(15Z)); Ganglioside GM2 (d18:0/25:0); Ganglioside GM2 (d18:0/26:0); Ganglioside GM2 (d18:0/26:1(17Z)); Ganglioside GM2 (d18:1/14:0); Ganglioside GM2 (d18:1/18:1(11Z)); Ganglioside GM2 (d18:1/22:1(13Z)); Ganglioside GM2 (d18:1/23:0); Ganglioside GM3 (d18:0/12:0); Ganglioside GM3 (d18:0/14:0); Ganglioside GM3 (d18:0/16:0); Ganglioside GM3 (d18:0/18:0); Ganglioside GM3 (d18:0/18:1(11Z)); Ganglioside GM3 (d18:0/18:1(9Z)); Ganglioside GM3 (d18:0/20:0); Ganglioside GM3 (d18:0/22:0); Ganglioside GM3 (d18:0/22:1(13Z)); Ganglioside GM3 (d18:0/23:0); Ganglioside GM3 (d18:0/24:0); Ganglioside GM3 (d18:0/24:1(15Z)); Ganglioside GM3 (d18:0/25:0); Ganglioside GM3 (d18:0/26:0); Ganglioside GM3 (d18:0/26:1(17Z)); Ganglioside GM3 (d18:1/14:0); Ganglioside GM3 (d18:1/18:1(11Z)); Ganglioside GM3 (d18:1/22:1(13Z)); Ganglioside GM3 (d18:1/23:0); Ganglioside GT1b (d18:0/12:0); Ganglioside GT1b (d18:0/14:0); Ganglioside GT1b (d18:0/16:0); Ganglioside GT1b (d18:0/18:0); Ganglioside GT1b (d18:0/18:1(11Z)); Ganglioside GT1b (d18:0/18:1(9Z)); Ganglioside GT1b (d18:0/20:0); Ganglioside GT1b (d18:0/22:0); Ganglioside GT1b (d18:0/22:1(13Z)); Ganglioside GT1b (d18:0/23:0); Ganglioside GT1b (d18:0/24:0); Ganglioside GT1b (d18:0/24:1(15Z)); Ganglioside GT1b (d18:0/25:0); Ganglioside GT1b (d18:0/26:0); Ganglioside GT1b (d18:0/26:1(17Z)); Ganglioside GT1b (d18:1/12:0); Ganglioside GT1b (d18:1/14:0); Ganglioside GT1b (d18:1/16:0); Ganglioside GT1b (d18:1/18:0); Ganglioside GT1b (d18:1/18:1(11Z)); Ganglioside GT1b (d18:1/18:1(9Z)); Ganglioside GT1b (d18:1/20:0); Ganglioside GT1b (d18:1/22:0); Ganglioside GT1b (d18:1/22:1(13Z)); Ganglioside GT1b (d18:1/23:0); Ganglioside GT1b (d18:1/24:0); Ganglioside GT1b (d18:1/24:1(15Z)); Ganglioside GT1b (d18:1/25:0); Ganglioside GT1b (d18:1/26:0); Ganglioside GT1b (d18:1/26:1(17Z)); Ganglioside GT1c (d18:0/12:0); Ganglioside GT1c (d18:0/14:0); Ganglioside GT1c (d18:0/16:0); Ganglioside GT1c (d18:0/18:0); Ganglioside GT1c (d18:0/18:1(11Z)); Ganglioside GT1c (d18:0/18:1(9Z)); Ganglioside GT1c (d18:0/20:0); Ganglioside GT1c (d18:0/22:0); Ganglioside GT1c (d18:0/22:1(13Z)); Ganglioside GT1c (d18:0/23:0); Ganglioside GT1c (d18:0/24:0); Ganglioside GT1c (d18:0/24:1(15Z)); Ganglioside GT1c (d18:0/25:0); Ganglioside GT1c (d18:0/26:0); Ganglioside GT1c (d18:0/26:1(17Z)); Ganglioside GT1c (d18:1/12:0); Ganglioside GT1c (d18:1/14:0); Ganglioside GT1c (d18:1/16:0); Ganglioside GT1c (d18:1/18:0); Ganglioside GT1c (d18:1/18:1(11Z)); Ganglioside GT1c (d18:1/18:1(9Z)); Ganglioside GT1c (d18:1/20:0); Ganglioside GT1c (d18:1/22:0); Ganglioside GT1c (d18:1/22:1(13Z)); Ganglioside GT1c (d18:1/23:0); Ganglioside GT1c (d18:1/24:0); Ganglioside GT1c (d18:1/24:1(15Z)); Ganglioside GT1c (d18:1/25:0); Ganglioside GT1c (d18:1/26:0); Ganglioside GT1c (d18:1/26:1(17Z)); Ganglioside GT2 (d18:0/12:0); Ganglioside GT2 (d18:0/14:0); Ganglioside GT2 (d18:0/16:0); Ganglioside GT2 (d18:0/18:0); Ganglioside GT2 (d18:0/18:1(11Z)); Ganglioside GT2 (d18:0/18:1(9Z)); Ganglioside GT2 (d18:0/20:0); Ganglioside GT2 (d18:0/22:0); Ganglioside GT2 (d18:0/22:1(13Z)); Ganglioside GT2 (d18:0/23:0); Ganglioside GT2 (d18:0/24:0); Ganglioside GT2 (d18:0/24:1(15Z)); Ganglioside GT2 (d18:0/25:0); Ganglioside GT2 (d18:0/26:0); Ganglioside GT2 (d18:0/26:1(17Z)); Ganglioside GT2 (d18:1/12:0); Ganglioside GT2 (d18:1/14:0); Ganglioside GT2 (d18:1/16:0); Ganglioside GT2 (d18:1/18:0); Ganglioside GT2 (d18:1/18:1(11Z)); Ganglioside GT2 (d18:1/18:1(9Z)); Ganglioside GT2 (d18:1/20:0); Ganglioside GT2 (d18:1/22:0); Ganglioside GT2 (d18:1/22:1(13Z)); Ganglioside GT2 (d18:1/23:0); Ganglioside GT2 (d18:1/24:0); Ganglioside GT2 (d18:1/24:1(15Z)); Ganglioside GT2 (d18:1/25:0); Ganglioside GT2 (d18:1/26:0); Ganglioside GT2 (d18:1/26:1(17Z)); Ganglioside GT3 (d18:0/12:0); Ganglioside GT3 (d18:0/14:0); Ganglioside GT3 (d18:0/16:0); Ganglioside GT3 (d18:0/18:0); Ganglioside GT3 (d18:0/18:1(11Z)); Ganglioside GT3 (d18:0/18:1(9Z)); Ganglioside GT3 (d18:0/20:0); Ganglioside GT3 (d18:0/22:0); Ganglioside GT3 (d18:0/22:1(13Z)); Ganglioside GT3 (d18:0/23:0); Ganglioside GT3 (d18:0/24:0); Ganglioside GT3 (d18:0/24:1(15Z)); Ganglioside GT3 (d18:0/25:0); Ganglioside GT3 (d18:0/26:0); Ganglioside GT3 (d18:0/26:1(17Z)); Ganglioside GT3 (d18:1/12:0); Ganglioside GT3 (d18:1/14:0); Ganglioside GT3 (d18:1/16:0); Ganglioside GT3 (d18:1/18:0); Ganglioside GT3 (d18:1/18:1(11Z)); Ganglioside GT3 (d18:1/18:1(9Z)); Ganglioside GT3 (d18:1/20:0); Ganglioside GT3 (d18:1/22:0); Ganglioside GT3 (d18:1/22:1(13Z)); Ganglioside GT3 (d18:1/23:0); Ganglioside GT3 (d18:1/24:0); Ganglioside GT3 (d18:1/24:1(15Z)); Ganglioside GT3 (d18:1/25:0); Ganglioside GT3 (d18:1/26:0); Ganglioside GT3 (d18:1/26:1(17Z)); Ganglioside GD3 (d18:1/12:0); Ganglioside GD3 (d18:1/9Z-18:1); Ganglioside GD3 (d18:1/16:0); Ganglioside GD3 (d18:1/18:0); Ganglioside GD3 (d18:1/20:0); Ganglioside GD3 (d18:1/22:0); Ganglioside GD3 (d18:1/24:1(15Z)); Ganglioside GD3 (d18:1/26:1(17Z)); Ganglioside GD3 (d18:1/26:0); Ganglioside GD3 (d18:1/24:0); Ganglioside GD3 (d18:1/25:0); Ganglioside GD2 (d18:1/12:0); Ganglioside GD2 (d18:1/9Z-18:1); Ganglioside GD2 (d18:1/16:0); Ganglioside GD2 (d18:1/18:0); Ganglioside GD2 (d18:1/20:0); Ganglioside GD2 (d18:1/22:0); Ganglioside GD2 (d18:1/24:1(15Z)); Ganglioside GD2 (d18:1/26:1(15Z)); Ganglioside GD2 (d18:1/26:0); Ganglioside GD2 (d18:1/24:0); Ganglioside GD2 (d18:1/25:0); Ganglioside GD1a (d18:0/12:0); Ganglioside GD1a (d18:0/14:0); Ganglioside GD1a (d18:0/16:0); Ganglioside GD1a (d18:0/18:0); Ganglioside GD1a (d18:0/18:1(11Z)); Ganglioside GD1a (d18:0/18:1(9Z)); Ganglioside GD1a (d18:0/20:0); Ganglioside GD1a (d18:0/22:0); Ganglioside GD1a (d18:0/22:1(13Z)); Ganglioside GD1a (d18:0/23:0); Ganglioside GD1a (d18:0/24:0); Ganglioside GD1a (d18:0/24:1(15Z)); Ganglioside GD1a (d18:0/25:0); Ganglioside GD1a (d18:0/26:0); Ganglioside GD1a (d18:0/26:1(17Z)); Ganglioside GD1a (d18:1/12:0); Ganglioside GD1a (d18:1/14:0); Ganglioside GD1a (d18:1/16:0); Ganglioside GD1a (d18:1/18:0); Ganglioside GD1a (d18:1/18:1(11Z)); Ganglioside GD1a (d18:1/18:1(9Z)); Ganglioside GD1a (d18:1/20:0); Ganglioside GD1a (d18:1/22:0); Ganglioside GD1a (d18:1/22:1(13Z)); Ganglioside GD1a (d18:1/23:0); Ganglioside GD1a (d18:1/24:0); Ganglioside GD1a (d18:1/24:1(15Z)); Ganglioside GD1a (d18:1/25:0); Ganglioside GD1a (d18:1/26:0); Ganglioside GD1a (d18:1/26:1(17Z)); Ganglioside GD1b (d18:0/12:0); Ganglioside GD1b (d18:0/14:0); Ganglioside GD1b (d18:0/16:0); Ganglioside GD1b (d18:0/18:0); Ganglioside GD1b (d18:0/18:1(11Z)); Ganglioside GD1b (d18:0/18:1(9Z)); Ganglioside GD1b (d18:0/20:0); Ganglioside GD1b (d18:0/22:0); Ganglioside GD1b (d18:0/22:1(13Z)); Ganglioside GD1b (d18:0/23:0); Ganglioside GD1b (d18:0/24:0); Ganglioside GD1b (d18:0/24:1(15Z)); Ganglioside GD1b (d18:0/25:0); Ganglioside GD1b (d18:0/26:0); Ganglioside GD1b (d18:0/26:1(17Z)); Ganglioside GD1b (d18:1/12:0); Ganglioside GD1b (d18:1/14:0); Ganglioside GD1b (d18:1/16:0); Ganglioside GD1b (d18:1/18:0); Ganglioside GD1b (d18:1/18:1(11Z)); Ganglioside GD1b (d18:1/18:1(9Z)); Ganglioside GD1b (d18:1/20:0); Ganglioside GD1b (d18:1/22:0); Ganglioside GD1b (d18:1/22:1(13Z)); Ganglioside GD1b (d18:1/23:0); Ganglioside GD1b (d18:1/24:0); Ganglioside GD1b (d18:1/24:1(15Z)); Ganglioside GD1b (d18:1/25:0); Ganglioside GD1b (d18:1/26:0); Ganglioside GD1b (d18:1/26:1(17Z)); Ganglioside GD2 (d18:0/12:0); Ganglioside GD2 (d18:0/14:0); Ganglioside GD2 (d18:0/16:0); Ganglioside GD2 (d18:0/18:0); Ganglioside GD2 (d18:0/18:1(11Z)); Ganglioside GD2 (d18:0/18:1(9Z)); Ganglioside GD2 (d18:0/20:0); Ganglioside GD2 (d18:0/22:0); Ganglioside GD2 (d18:0/22:1(13Z)); Ganglioside GD2 (d18:0/23:0); Ganglioside GD2 (d18:0/24:0); Ganglioside GD2 (d18:0/24:1(15Z)); Ganglioside GD2 (d18:0/25:0); Ganglioside GD2 (d18:0/26:0); Ganglioside GD2 (d18:0/26:1(17Z)); Ganglioside GD2 (d18:1/14:0); Ganglioside GD2 (d18:1/18:1(11Z)); Ganglioside GD2 (d18:1/22:1(13Z)); Ganglioside GD2 (d18:1/23:0); Ganglioside GD3 (d18:0/12:0); Ganglioside GD3 (d18:0/14:0); Ganglioside GD3 (d18:0/16:0); Ganglioside GD3 (d18:0/18:0); Ganglioside GD3 (d18:0/18:1(11Z)); Ganglioside GD3 (d18:0/18:1(9Z)); Ganglioside GD3 (d18:0/20:0); Ganglioside GD3 (d18:0/22:0); Ganglioside GD3 (d18:0/22:1(13Z)); Ganglioside GD3 (d18:0/23:0); Ganglioside GD3 (d18:0/24:0); Ganglioside GD3 (d18:0/24:1(15Z)); Ganglioside GD3 (d18:0/25:0); Ganglioside GD3 (d18:0/26:0); Ganglioside GD3 (d18:0/26:1(17Z)); Ganglioside GD3 (d18:1/14:0); Ganglioside GD3 (d18:1/18:1(11Z)); Ganglioside GD3 (d18:1/22:1(13Z)); Ganglioside GD3 (d18:1/23:0); Ganglioside GQ1c (d18:0/12:0); Ganglioside GQ1c (d18:0/14:0); Ganglioside GQ1c (d18:0/16:0); Ganglioside GQ1c (d18:0/18:0); Ganglioside GQ1c (d18:0/18:1(11Z)); Ganglioside GQ1c (d18:0/18:1(9Z)); Ganglioside GQ1c (d18:0/20:0); Ganglioside GQ1c (d18:0/22:0); Ganglioside GQ1c (d18:0/22:1(13Z)); Ganglioside GQ1c (d18:0/23:0); Ganglioside GQ1c (d18:0/24:0); Ganglioside GQ1c (d18:0/24:1(15Z)); Ganglioside GQ1c (d18:0/25:0); Ganglioside GQ1c (d18:0/26:0); Ganglioside GQ1c (d18:0/26:1(17Z)); Ganglioside GQ1c (d18:1/12:0); Ganglioside GQ1c (d18:1/14:0); Ganglioside GQ1c (d18:1/16:0); Ganglioside GQ1c (d18:1/18:0); Ganglioside GQ1c (d18:1/18:1(11Z)); Ganglioside GQ1c (d18:1/18:1(9Z)); Ganglioside GQ1c (d18:1/20:0); Ganglioside GQ1c (d18:1/22:0); Ganglioside GQ1c (d18:1/22:1(13Z)); Ganglioside GQ1c (d18:1/23:0); Ganglioside GQ1c (d18:1/24:0); Ganglioside GQ1c (d18:1/24:1(15Z)); Ganglioside GQ1c (d18:1/25:0); Ganglioside GQ1c (d18:1/26:0); Ganglioside GQ1c (d18:1/26:1(17Z)); SM(d18:1/26:1(17Z)); SM(d18:0/14:1(9Z)(OH)); SM(d18:0/16:1(9Z)(OH)); SM(d18:0/16:1(9Z)); SM(d18:0/20:2(11Z,14Z)); SM(d18:0/22:1(13Z)(OH)); SM(d18:0/22:2(13Z,16Z)(OH)); SM(d18:0/22:3(10Z,13Z,16Z)); SM(d18:0/24:1(15Z)(OH))

## Gene Ontology
Component: cell part; intracellular part; cytoplasm
Function: transporter activity; substrate-specific transporter activity; lipid binding; binding; glycolipid transporter activity; glycolipid binding; lipid transporter activity
Process: glycolipid transport; lipid transport; transport; establishment of localization

Protein: Putative uncharacterized protein DKFZp434L0435 (gene DKFZp434L0435, UniProt Q9UFH6, HMDBP11447)